Flumetover
KEGG compound C10939
Also called: N-Ethyl-N-methyl-4-(trifluoromethyl)-2-(3,4-dimethoxyphenyl)benzamide; EMTDB

[Properties]
Formula: C19H20F3NO3
Exact mass: 367.1395
Mol weight: 367.3622

[Cross-references]
CAS: 154025-04-4
PubChem: 13122
ChEBI: 7266
NIKKAJI: J807.571I
